Caption: Proposed novel signaling pathway by which PDE4 regulates BK channel activity in DSM cells. This diagram illustrates that the pharmacological inhibition of PDE4 leads to activation of PKA (A), increase in Ca2+ spark and TBKC activities (B), and hyperpolarization of DSM cell membrane and a consequent decrease in global Ca2+ levels (C). AC, adenylyl cyclase; BK, large conductance voltage- and Ca2+-activated K+ channel; CaV, L-type voltage-gated Ca2+ channel; pPLB, phosphorylated phospholamban; RyR, ryanodine receptor; SR, sarcoplasmic reticulum; TBKC, transient BK current.
Paper: BK Channel-Mediated Relaxation of Urinary Bladder Smooth Muscle: A Novel Paradigm for Phosphodiesterase Type 4 Regulation of Bladder Function. Wenkuan Xin, et al. J Pharmacol Exp Ther. 2014 Apr;349(1):56-65. PMC3965888, F11
Pathway figure: Proposed novel signaling pathway by which PDE4 regulates BK channel activity in DSM cells
